OptFlux repository model iCyc792: genome-scale metabolic model of an organism that the file does not name

The model has 1242 reactions, 1246 metabolites and 792 genes. Metabolites by compartment: cytosol 1100, periplasm 72, extracellular 57, thylakoid Lumen 9, carboxysome 8.
The model file names no subsystems; reactions are grouped by the subsystem or pathway that their identifiers have in BiGG, VMH, KEGG or MetaCyc, so a group may be only a fragment of its pathway.

Subsystems (reactions, genes):
- Reactions with no subsystem: 296, 173
- Transport: 118, 84
- Exchange and demand reactions: 56, 0
- Purine metabolism: 55, 46
- Porphyrin and chlorophyll metabolism: 54, 50
- Pyrimidine metabolism: 41, 33
- Fatty acid biosynthesis: 38, 23
- Arginine and proline metabolism: 21, 18
- Glycolysis / Gluconeogenesis: 20, 26
- Aminoacyl-tRNA biosynthesis: 19, 23
- Metabolism of xenobiotics by cytochrome P450: 19, 6
- Alanine, aspartate and glutamate metabolism: 18, 22
- Pentose phosphate pathway: 17, 19
- Phenylalanine, tyrosine and tryptophan biosynthesis: 17, 18
- Carotenoid biosynthesis: 16, 7
- Valine, leucine and isoleucine biosynthesis: 16, 10
- Glycine, serine and threonine metabolism: 15, 16
- Amino sugar and nucleotide sugar metabolism: 15, 11
- Glyoxylate and dicarboxylate metabolism: 15, 20
- Folate biosynthesis: 15, 17
- Nicotinate and nicotinamide metabolism: 14, 13
- Terpenoid backbone biosynthesis: 14, 9
- Cysteine and methionine metabolism: 13, 13
- Oxidative Phosphorylation: 12, 31
- Pantothenate and CoA biosynthesis: 11, 10
- Pyruvate metabolism: 11, 12
- Histidine metabolism: 11, 11
- Photosynthesis: 11, 57
- Ubiquinone and other terpenoid-quinone biosynthesis: 11, 17
- Lysine biosynthesis: 9, 8
- Riboflavin metabolism: 9, 5
- One carbon pool by folate: 8, 7
- Starch and sucrose metabolism: 8, 12
- Thiamine metabolism: 8, 7
- Fatty acid elongation: 8, 2
- Glutathione metabolism: 7, 8
- Flavonoid biosynthesis: 7, 2
- Streptomycin biosynthesis: 6, 7
- Carbon fixation in photosynthetic organisms: 6, 11
- Fructose and mannose metabolism: 6, 8
- Glycerophospholipid metabolism: 5, 5
- Peptidoglycan biosynthesis: 5, 4
- Propanoate metabolism: 5, 5
- Valine, leucine and isoleucine degradation: 5, 3
- Vitamin B6 metabolism: 5, 4
- Primary bile acid biosynthesis: 5, 2
- Galactose metabolism: 4, 5
- Citrate cycle (TCA cycle): 4, 5
- Glycerolipid metabolism: 4, 6
- Methane metabolism: 4, 9
- Phenylalanine metabolism: 4, 6
- Drug metabolism - cytochrome P450: 4, 6
- Butanoate metabolism: 4, 3
- Biotin metabolism: 3, 3
- D-Glutamine and D-glutamate metabolism: 3, 3
- Lipopolysaccharide biosynthesis: 3, 3
- Nitrogen metabolism: 3, 5
- Sulfur metabolism: 3, 3
- alpha-Linolenic acid metabolism: 3, 1
- Tyrosine metabolism: 3, 3
- Sphingolipid metabolism: 3, 3
- D-Alanine metabolism: 2, 2
- beta-Alanine metabolism: 2, 2
- Taurine and hypotaurine metabolism: 2, 2
- Pentose and glucuronate interconversions: 2, 1
- Sesquiterpenoid and triterpenoid biosynthesis: 2, 1
- Transport, extracellular: 2, 3
- arsenic detoxification (mammals): 2, 2
- Fatty Acid Degradation: 2, 3
- Biosynthesis of unsaturated fatty acids: 2, 1
- Geraniol degradation: 2, 1
- Naphthalene degradation: 2, 2
- Chloroalkane and chloroalkene degradation: 2, 2
- Ascorbate and aldarate metabolism: 2, 1
- long-chain fatty acid activation: 2, 13
- Inositol phosphate metabolism: 2, 1
- Drug metabolism - other enzymes: 2, 2
- Glycosphingolipid biosynthesis - ganglio series: 2, 2
- tetrahydropteridine recycling: 2, 1
- Butirosin and neomycin biosynthesis: 2, 1
- ketogluconate metabolism: 2, 1
- C4 photosynthetic carbon assimilation cycle, NAD-ME type: 2, 0
- glycerol degradation I: 2, 0
- Carbon fixation pathways in prokaryotes: 1, 2
- superpathway of chorismate metabolism: 1, 2
- hydrogen oxidation II (aerobic, NAD): 1, 5
- hydrogen oxidation III (anaerobic, NADP): 1, 5
- Lysine degradation: 1, 1
- L-lysine biosynthesis I: 1, 1
- superoxide radicals degradation: 1, 1
- (aminomethyl)phosphonate degradation: 1, 1
- pentose phosphate pathway (oxidative branch) I: 1, 1
- iron reduction and absorption: 1, 1
- beta-alanine biosynthesis II: 1, 1
- UREA CYCLE: 1, 2
- pyruvate fermentation to ethanol II: 1, 1
- Glycogen and sucrose metabolism: 1, 1
- rubber biosynthesis: 1, 1
- superpathway of ergosterol biosynthesis I: 1, 1
- arsenate detoxification IV (mycothiol): 1, 1
- NAD de novo biosynthesis IV (anaerobic): 1, 1
- vancomycin resistance I: 1, 1
- Vitamin B12 metabolism: 1, 1
- Polyprenyl Metabolism: 1, 1
- Ethylbenzene degradation: 1, 1
- Tryptophan metabolism: 1, 1
- Retinol metabolism: 1, 2
- Caprolactam degradation: 1, 1
- octane oxidation: 1, 13
- superpathway of fatty acid biosynthesis II (plant): 1, 13
- fatty acid salvage: 1, 13
- Synthesis and degradation of ketone bodies: 1, 1
- Penicillin and cephalosporin biosynthesis: 1, 2
- Steroid hormone biosynthesis: 1, 2
- Selenocompound metabolism: 1, 1
- poly(ribitol phosphate) wall teichoic acid biosynthesis I (B. subtilis): 1, 1
- N-Glycan biosynthesis: 1, 1
- succinoglycan biosynthesis: 1, 3
- erythro-tetrahydrobiopterin biosynthesis I: 1, 1
- lactose degradation II: 1, 1
- glycerol degradation V: 1, 3
- phenylmercury acetate degradation: 1, 1
- Phenylpropanoid biosynthesis: 1, 1
- glycocholate metabolism (bacteria): 1, 1
- Transport, Outer Membrane: 1, 0
- Inorganic Ion Transport and Metabolism: 1, 0
- Transport, periplasmatic: 1, 0
- TCA cycle IV (2-oxoglutarate decarboxylase): 1, 1

Biomass reaction Biomass Formation Dark Phase: 30 H2O + 0.01592 NAD + 0.0005083 NADH + 30.1208 ATP + 0.001715 AMP + 1.286e-05 NADP + 0.0007349 NADPH + 0.14358 L-Alanyl-tRNA + 0.0727646 Asn-tRNA(Asn) + 0.0742772 L-Aspartyl-tRNA(Asp) + 0.01531 UDP-glucose + 0.120776 UTP + 0.033728 TTP + 0.003736 Acetyl-CoA + 0.008573 CoA + 0.0504848 L-Arginyl-tRNA + 0.0765566 L-Prolyl-tRNA(Pro) + 0.001041 FAD + 0.001408 Succinyl-CoA + 0.0160947 L-Cysteinyl-tRNA(Cys) + 0.0260067 L-Methionyl-tRNA + 0.001076 10-Formyltetrahydrofolate + 0.074024 GTP + 0.001076 5-10-Methylenetetrahydrofolate + 0.0695168 Gln-tRNA(Gln) + 0.0878717 L-Glutamyl-tRNA-Glu + 0.166772 Glycyl-tRNA(Gly) + 0.118381 L-Seryl-tRNA(Ser) + 0.0942921 L-Threonyl-tRNA(Thr) + 0.0238794 L-Histidyl-tRNA(His) + 0.074024 CTP + 0.000108673 1,2-Diacyl-3-beta-D-galactosyl-sn-glycerol (n-C14) + 2.2416e-05 Digalactosyl-diacylglycerol(n-C14) + 0.000999789 1,2-Diacyl-3-beta-D-galactosyl-sn-glycerol (n-C16) + 0.000206227 Digalactosyl-diacylglycerol(n-C16) + 0.000152142 1,2-Diacyl-3-beta-D-galactosyl-sn-glycerol (n-C16:1) + 3.13824e-05 Digalactosyl-diacylglycerol(n-C16:1) + 2.17345e-05 1,2-Diacyl-3-beta-D-galactosyl-sn-glycerol (n-C18:0) + 4.4832e-06 Digalactosyl-diacylglycerol(n-C18:0) + 8.69382e-05 1,2-Diacyl-3-beta-D-galactosyl-sn-glycerol (n-C18:1) + 1.79328e-05 Digalactosyl-diacylglycerol(n-C18:1) + 0.000108673 1,2-Diacyl-3-beta-D-galactosyl-sn-glycerol (n-C18:2) + 2.2416e-05 Digalactosyl-diacylglycerol(n-C18:2) + 0.000695505 1,2-Diacyl-3-beta-D-galactosyl-sn-glycerol (n-C18:3) + 0.000143462 Digalactosyl-diacylglycerol(n-C18:3) + 2.97684e-05 Phosphatidylglycerol (dioctadec-9-12-dienoyl, n-C18:2) + 0.000190518 Phosphatidylglycerol (dioctadec-9-12-15-trienoyl, n-C18:3) + 2.97684e-05 Phosphatidylglycerol ditetradecanoyl + 0.00027387 Phosphatidylglycerol dihexadecanoyl + 4.16758e-05 Phosphatidylglycerol dihexadec-9-enoyl + 5.95369e-06 Phosphatidylglycerol dioctadecanoyl + 2.38147e-05 Phosphatidylglycerol dioctadec-11-enoyl + 0.0746985 L-Lysyl-tRNA + 0.292671 dTDP-rhamnose + 0.000580869 Chlorophyll a + 0.000308517 (3Z)-Phycocyanobilin + 0.033728 dATP + 0.020672 dCTP + 0.020672 dGTP + 0.4114 Glycogen + 0.0354079 L-Tyrosyl-tRNA(Tyr) + 0.0488713 L-Phenylalanyl-tRNA(Phe) + 0.013654 L-Tryptophanyl-tRNA(Trp) + 0.111643 L-Isoleucyl-tRNA(Ile) + 0.164565 L-Leucyl-tRNA + 0.101207 L-Valyl-tRNA(Val) + 0.000657139 beta-Carotene + 0.000310088 Zeaxanthin + 0.000232391 (3R,2'S)-Myxol 2'-(2,4-di-O-methyl-alpha-L-fucoside) + 0.08798 Cyanophycin dimer + 1.84708e-05 Sulfoquinovosyldiacylglycerol (n-C14:0) + 0.000169931 Sulfoquinovosyldiacylglycerol (n-C16:0) + 2.58591e-05 Sulfoquinovosyldiacylglycerol (n-C16:1) + 3.69415e-06 Sulfoquinovosyldiacylglycerol (n-C18:0) + 1.47766e-05 Sulfoquinovosyldiacylglycerol (n-C18:1) + 1.84708e-05 Sulfoquinovosyldiacylglycerol (n-C18:2) + 0.000118213 Sulfoquinovosyldiacylglycerol (n-C18:3) + 0.000320229 Echinenone => 30 ADP + 30 Phosphate + 0.14358 tRNA(Ala) + 0.0727646 tRNA(Asn) + 0.0742772 tRNA(Asp) + 0.0504848 tRNA(Arg) + 0.0765566 tRNA(Pro) + 0.0160947 tRNA(Cys) + 0.0260067 tRNA(Met) + 0.0695168 tRNA(Gln) + 0.0878717 tRNA-Glu + 0.166772 tRNA(Gly) + 0.118381 tRNA(Ser) + 0.0942921 tRNA(Thr) + 0.0238794 tRNA(His) + 0.0746985 tRNA(Lys) + 0.0354079 tRNA(Tyr) + 0.0488713 tRNA(Phe) + 0.013654 tRNA(Trp) + 0.111643 tRNA(Ile) + 0.164565 tRNA(Leu) + 0.101207 tRNA(Val)

Biomass reaction Biomass Formation Dark Phase: 30 H2O + 0.01592 NAD + 0.0005083 NADH + 30.1208 ATP + 0.001715 AMP + 1.286e-05 NADP + 0.0007349 NADPH + 0.273906 L-Alanyl-tRNA + 0.138812 Asn-tRNA(Asn) + 0.141698 L-Aspartyl-tRNA(Asp) + 0.01531 UDP-glucose + 0.120776 UTP + 0.033728 TTP + 0.003736 Acetyl-CoA + 0.008573 CoA + 0.0963094 L-Arginyl-tRNA + 0.146046 L-Prolyl-tRNA(Pro) + 0.001041 FAD + 0.001408 Succinyl-CoA + 0.0307037 L-Cysteinyl-tRNA(Cys) + 0.0496129 L-Methionyl-tRNA + 0.001076 10-Formyltetrahydrofolate + 0.074024 GTP + 0.001076 5-10-Methylenetetrahydrofolate + 0.132617 Gln-tRNA(Gln) + 0.167632 L-Glutamyl-tRNA-Glu + 0.318149 Glycyl-tRNA(Gly) + 0.225835 L-Seryl-tRNA(Ser) + 0.17988 L-Threonyl-tRNA(Thr) + 0.0455546 L-Histidyl-tRNA(His) + 0.074024 CTP + 0.000108673 1,2-Diacyl-3-beta-D-galactosyl-sn-glycerol (n-C14) + 2.2416e-05 Digalactosyl-diacylglycerol(n-C14) + 0.000999789 1,2-Diacyl-3-beta-D-galactosyl-sn-glycerol (n-C16) + 0.000206227 Digalactosyl-diacylglycerol(n-C16) + 0.000152142 1,2-Diacyl-3-beta-D-galactosyl-sn-glycerol (n-C16:1) + 3.13824e-05 Digalactosyl-diacylglycerol(n-C16:1) + 2.17345e-05 1,2-Diacyl-3-beta-D-galactosyl-sn-glycerol (n-C18:0) + 4.4832e-06 Digalactosyl-diacylglycerol(n-C18:0) + 8.69382e-05 1,2-Diacyl-3-beta-D-galactosyl-sn-glycerol (n-C18:1) + 1.79328e-05 Digalactosyl-diacylglycerol(n-C18:1) + 0.000108673 1,2-Diacyl-3-beta-D-galactosyl-sn-glycerol (n-C18:2) + 2.2416e-05 Digalactosyl-diacylglycerol(n-C18:2) + 0.000695505 1,2-Diacyl-3-beta-D-galactosyl-sn-glycerol (n-C18:3) + 0.000143462 Digalactosyl-diacylglycerol(n-C18:3) + 2.97684e-05 Phosphatidylglycerol (dioctadec-9-12-dienoyl, n-C18:2) + 0.000190518 Phosphatidylglycerol (dioctadec-9-12-15-trienoyl, n-C18:3) + 2.97684e-05 Phosphatidylglycerol ditetradecanoyl + 0.00027387 Phosphatidylglycerol dihexadecanoyl + 4.16758e-05 Phosphatidylglycerol dihexadec-9-enoyl + 5.95369e-06 Phosphatidylglycerol dioctadecanoyl + 2.38147e-05 Phosphatidylglycerol dioctadec-11-enoyl + 0.142502 L-Lysyl-tRNA + 0.292671 dTDP-rhamnose + 0.00119755 Chlorophyll a + 0.000911914 (3Z)-Phycocyanobilin + 0.033728 dATP + 0.020672 dCTP + 0.020672 dGTP + 0.4114 Glycogen + 0.0675473 L-Tyrosyl-tRNA(Tyr) + 0.0932313 L-Phenylalanyl-tRNA(Phe) + 0.0260477 L-Tryptophanyl-tRNA(Trp) + 0.21298 L-Isoleucyl-tRNA(Ile) + 0.31394 L-Leucyl-tRNA + 0.193071 L-Valyl-tRNA(Val) + 0.000864265 beta-Carotene + 0.000407825 Zeaxanthin + 0.000305639 (3R,2'S)-Myxol 2'-(2,4-di-O-methyl-alpha-L-fucoside) + 0.08798 Cyanophycin dimer + 1.84708e-05 Sulfoquinovosyldiacylglycerol (n-C14:0) + 0.000169931 Sulfoquinovosyldiacylglycerol (n-C16:0) + 2.58591e-05 Sulfoquinovosyldiacylglycerol (n-C16:1) + 3.69415e-06 Sulfoquinovosyldiacylglycerol (n-C18:0) + 1.47766e-05 Sulfoquinovosyldiacylglycerol (n-C18:1) + 1.84708e-05 Sulfoquinovosyldiacylglycerol (n-C18:2) + 0.000118213 Sulfoquinovosyldiacylglycerol (n-C18:3) + 0.000421163 Echinenone => 30 ADP + 30 Phosphate + 0.273906 tRNA(Ala) + 0.138812 tRNA(Asn) + 0.141698 tRNA(Asp) + 0.0963094 tRNA(Arg) + 0.146046 tRNA(Pro) + 0.0307037 tRNA(Cys) + 0.0496129 tRNA(Met) + 0.132617 tRNA(Gln) + 0.167632 tRNA-Glu + 0.318149 tRNA(Gly) + 0.225835 tRNA(Ser) + 0.17988 tRNA(Thr) + 0.0455546 tRNA(His) + 0.142502 tRNA(Lys) + 0.0675473 tRNA(Tyr) + 0.0932313 tRNA(Phe) + 0.0260477 tRNA(Trp) + 0.21298 tRNA(Ile) + 0.31394 tRNA(Leu) + 0.193071 tRNA(Val)